Glycolysis in Shigella sonnei (strain Ss046)

Class: Carbohydrate degradation

Sub-pathway: D-glyceraldehyde 3-phosphate and glycerone phosphate from D-glucose
Step 2 of 4: Glucose-6-phosphate isomerase, gene pgi (SSON_4203), UniProt Q3YUW0, EC 5.3.1.9
  alpha-D-glucose 6-phosphate = beta-D-fructose 6-phosphate [RHEA:11816]
  Location: Cytoplasm
  Evidence for the pathway: by sequence model
Step 3 of 4: ATP-dependent 6-phosphofructokinase isozyme 1, gene pfkA (SSON_4085), UniProt Q3YV62, EC 2.7.1.11
  beta-D-fructose 6-phosphate + ATP = beta-D-fructose 1,6-bisphosphate + ADP + H(+) [RHEA:16109]
  Cofactors: Mg(2+)
  Regulation: Allosterically activated by ADP and other diphosphonucleosides, and allosterically inhibited by phosphoenolpyruvate.
  Location: Cytoplasm
  Function: Catalyzes the phosphorylation of D-fructose 6-phosphate to fructose 1,6-bisphosphate by ATP, the first committing step of glycolysis.
  Evidence for the pathway: by sequence model

Sub-pathway: D-glyceraldehyde 3-phosphate from glycerone phosphate
Step 1 of 1: Triosephosphate isomerase, gene tpiA (SSON_4088), UniProt Q3YV59, EC 5.3.1.1
  D-glyceraldehyde 3-phosphate = dihydroxyacetone phosphate [RHEA:18585]
  Location: Cytoplasm
  Function: Involved in the gluconeogenesis. Catalyzes stereospecifically the conversion of dihydroxyacetone phosphate (DHAP) to D-glyceraldehyde-3-phosphate (G3P).
  Evidence for the pathway: by sequence model

Sub-pathway: pyruvate from D-glyceraldehyde 3-phosphate
Step 2 of 5: Phosphoglycerate kinase, gene pgk (SSON_3078), UniProt Q3YXU6, EC 2.7.2.3
  (2R)-3-phosphoglycerate + ATP = (2R)-3-phospho-glyceroyl phosphate + ADP [RHEA:14801]
  Location: Cytoplasm
  Evidence for the pathway: by sequence model
Step 3 of 5: 2,3-bisphosphoglycerate-dependent phosphoglycerate mutase, gene gpmA (SSON_0707), UniProt Q3Z455, EC 5.4.2.11
  (2R)-2-phosphoglycerate = (2R)-3-phosphoglycerate [RHEA:15901]
  Evidence for the pathway: by sequence model
Step 3 of 5: Probable phosphoglycerate mutase GpmB, gene gpmB (SSON_4545), UniProt Q3YTZ9, EC 5.4.2.-
  (2R)-2-phosphoglycerate = (2R)-3-phosphoglycerate [RHEA:15901]
  Evidence for the pathway: by sequence model
Step 3 of 5: 2,3-bisphosphoglycerate-independent phosphoglycerate mutase, gene gpmI (SSON_3793), UniProt Q3YVX7, EC 5.4.2.12
  (2R)-2-phosphoglycerate = (2R)-3-phosphoglycerate [RHEA:15901]
  Cofactors: Mn(2+)
  Function: Catalyzes the interconversion of 2-phosphoglycerate and 3-phosphoglycerate.
  Evidence for the pathway: by sequence model
Step 4 of 5: Enolase, gene eno (SSON_2936), UniProt Q3YY77, EC 4.2.1.11
  (2R)-2-phosphoglycerate = phosphoenolpyruvate + H2O [RHEA:10164]
  Cofactors: Mg(2+)
  Location: Cytoplasm. Secreted. Cell surface
  Evidence for the pathway: by sequence model
